# Pentobarbital calcium (JP18)
KEGG drug D02253
Also called: Ravona (TN)

Properties:
Formula: (C11H17N2O3)2. Ca
Exact mass: 490.2104
Mol weight: 490.61

Efficacy:
Sedative-hypnotic

Pathways of the targets:
Neuroactive ligand-receptor interaction (hsa04080)
GABAergic synapse (hsa04727)

Class:
Neuropsychiatric agent
DG01837  Barbiturate sedative-hypnotics
DG01567  GABA-A receptor agonist

Classification:
Anatomical Therapeutic Chemical (ATC) classification > N NERVOUS SYSTEM > N05 PSYCHOLEPTICS > N05C HYPNOTICS AND SEDATIVES > N05CA Barbiturates, plain > N05CA01 Pentobarbital
Therapeutic category of drugs in Japan > 1  Agents affecting nervous system and sensory organs > 11  Agents affecting central nervous system > 112  Hypnotics and sedatives, anxiolytics > 1125  Barbiturates and thiobarbiturates
Drug groups > Neuropsychiatric agent > DG01837  Barbiturate sedative-hypnotics > DG00915  Pentobarbital
Drug groups > Neuropsychiatric agent > DG01567  GABA-A receptor agonist > DG00915  Pentobarbital
Target-based classification of drugs > Ion channels > Ligand-gated ion channels > GABA (ionotropic) > GABR
Drugs listed in the Japanese Pharmacopoeia > Chemicals

Comment:
Barbiturates
Therapeutic category: 1125
ATC code: N05CA01
Chemical structure group: DG00915
Product (DG00915): D00500<US> D02253<JP>

Cross-references:
PubChem: 7849312
LigandBox: D02253
